Curated chemical-gene interactions, Comparative Toxicogenomics Database
Organism: Rattus

Interactions in context:
- GSTP1 protein results in decreased susceptibility to the compound (PMID 12964789)

Compound: Mitomycin (MeSH D016685)
